L-Alanine (cpd00035) in ModelSEED biochemistry

formula C3H7NO2, charge 0, mass 89.0; SMILES C[C@H]([NH3+])C(=O)[O-]; InChIKey QNAYBMKLOCPYGJ-REOHCLBHSA-N

Synonyms: (2S)-2-ammoniopropanoate; (2S)-2-azaniumylpropanoate; L-2-Aminopropionic acid; L-alpha-Alanine; L-alpha-alanine; ala; alanine

KEGG C00041; MetaCyc L-ALPHA-ALANINE; ChEBI 57972; BiGG ala__L

Formed in:
- L-Aspartate + H+ => CO2 + L-Alanine (rxn00279, EC 4.1.1.12)
- H2O + NAD + Alanopine <=> NADH + Pyruvate + L-Alanine + H+ (rxn00280, EC 1.5.1.17)
- Pyruvate + L-Lysine <=> L-Alanine + Allysine (rxn00315, EC 2.6.1.71)
- Pyruvate + L-Glutamine <=> L-Alanine + 2-Oxoglutaramate (rxn00415, EC 2.6.1.15)
- Pyruvate + L-Serine <=> L-Alanine + Hydroxypyruvate (rxn00422, EC 2.6.1.51)
- Pyruvate + L-Phenylalanine <=> L-Alanine + Phenylpyruvate (rxn00491, EC 2.6.1.58)
- H+ + 3-Sulfinoalanine <=> L-Alanine + Sulfur dioxide (rxn00624, EC 4.1.1.12)
- H2O + L-Kynurenine => L-Alanine + H+ + Anthranilate (rxn00728, EC 3.7.1.3)
- Pyruvate + L-Valine <=> L-Alanine + 3-Methyl-2-oxobutanoate (rxn00904, EC 2.6.1.66)
- Pyruvate + PM <=> L-Alanine + Pyridoxal (rxn01253, EC 2.6.1.30)
- Pyruvate + D-3-Amino-isobutanoate <=> L-Alanine + 3-Oxo-2-methylpropanoate (rxn01482, EC 2.6.1.40)
- Pyruvate + 5-Aminolevulinate <=> L-Alanine + 4,5-Dioxopentanoate (rxn01628, EC 2.6.1.43)
- Pyruvate + L-2,4-Diaminobutyrate <=> L-Alanine + L-Aspartate4-semialdehyde (rxn01645, EC 2.6.1.46)
- H2O + 3-Hydroxy-L-kynurenine => L-Alanine + H+ + 3-Hydroxyanthranilate (rxn01930, EC 3.7.1.3)
- Pyruvate + Aminomalonate <=> L-Alanine + Oxomalonate (rxn02127, EC 2.6.1.47)
- Pyruvate + D-Methionine <=> L-Alanine + 4-methylthio 2-oxobutyrate (rxn02153, EC 2.6.1.41)
- Pyruvate + 1D-1-Guanidino-3-amino-1,3-dideoxy-scyllo-inositol <=> L-Alanine + 1D-1-Guanidino-1-deoxy-3-dehydro-scyllo-inositol (rxn02502, EC 2.6.1.56)
- H2O + N-Formylkynurenine => L-Alanine + H+ + Formylanthranilate (rxn02767, EC 3.7.1.3)
- H2O + N-Acetylmuramoyl-Ala <=> L-Alanine + N-Acetyl-D-muramoate (rxn02875, EC 3.5.1.28)
- Pyruvate + Ciliatine <=> L-Alanine + Phosphonoacetaldehyde (rxn02900, EC 2.6.1.37)
- Pyruvate + Taurine <=> L-Alanine + Sulfoacetaldehyde (rxn03924, EC 2.6.1.77)
- L-Alanine [outside] + Na+ [outside] <=> L-Alanine [inside] + Na+ [inside] (rxn05215)
- L-Alanine [outside] + H+ [outside] <=> L-Alanine [inside] + H+ [inside] (rxn05496)
- L-Selenocysteine + AH2 <=> L-Alanine + Selenide + A (rxn06420, EC 4.4.1.16)
- Selenocysteine + AH2 <=> L-Alanine + Selenide + A (rxn06421, EC 4.4.1.16)
- Pyruvate + H+ + 2,2-Dialkylglycine <=> CO2 + L-Alanine + Dialkyl ketone (rxn06509, EC 4.1.1.64)
- L-Cysteine + C15811 <=> L-Alanine + C15812 (rxn07292, EC 2.8.1.7)
- H2O [inside] + ATP [inside] + L-Alanine [outside] => ADP [inside] + Phosphate [inside] + L-Alanine [inside] + H+ [inside] (rxn08097, EC 3.6.3.22)
- L-Alanine [inside] <=> L-Alanine [outside] (rxn08104)
- H2O + L-alanine-L-glutamate <=> L-Glutamate + L-Alanine (rxn08775, EC 3.4.13.18)
- ATP + L-Tyrosine + L-Cysteine + 1-deoxy-D-xylulose5-phosphate => H2O + CO2 + PPi + AMP + L-Alanine + H+ + 4-Methyl-5--2-phosphoethyl-thiazole + 4-Hydroxy-benzylalcohol (rxn09310)
- 2 H2O + H+ + alpha-Aminopropiononitrile <=> NH3 + L-Alanine (rxn09519, EC 3.5.5.1)
- L-Cysteine + Dethiobiotin => L-Alanine + 2 H+ + BIOT (rxn10089)
- 5-L-Glutamyl-L-alanine => L-Alanine + 5-Oxoproline (rxn10753)
- Dithiothreitol + Selenocysteine <=> L-Alanine + H+ + Oxidized dithiothreitol + Selenide (rxn10771)
- D-Aspartate + N-acetylmuramoyl-(N-acetyl-D-glucosamine)-L-alanyl-D-glutamyl-L-lysyl-D-alanyl-D-alanine-diphosphoundecaprenol <=> L-Alanine + Bactoprenyl diphosphate + PG (rxn11312)
- Pyruvate + L-Arginine <=> L-Alanine + 2-Oxo-5-guanidinopentanoate (rxn11731, EC 2.6.1.84)
- H2O + ala-L-asp-L <=> L-Alanine + L-Aspartate (rxn12633, EC 3.4.13.18)
- H2O + H+ + met-L-ala-L <=> L-Alanine + L-Methionine (rxn12636)
- H2O + Ala-Gln <=> L-Alanine + L-Glutamine (rxn12639, EC 3.4.13.18)
- H2O + ala-L-glu-L <=> L-Glutamate + L-Alanine (rxn12640)
- H2O + L-alanylglycine <=> Glycine + L-Alanine (rxn12641, EC 3.4.13.18)
- H2O + Ala-His <=> L-Alanine + H+ + L-Histidine (rxn12642, EC 3.4.13.18)
- H2O + Ala-Leu <=> L-Alanine + L-Leucine (rxn12643, EC 3.4.13.18)
- H2O + ala-L-Thr-L <=> L-Alanine + L-Threonine (rxn12644)
- Pyruvate + L-Arginine <=> L-Alanine + 2-Oxoarginine (rxn12670)
- H2O + 3-Hydroxykynurenine => L-Alanine + H+ + 3-Hydroxyanthranilate (rxn13182, EC 3.7.1.3)
- 2 S-Adenosyl-L-methionine + L-Cysteine + Dethiobiotin <=> L-Alanine + 2 L-Methionine + BIOT + 2 Deoxyadenosine (rxn13428)
- Pyruvate + Putrescine <=> L-Alanine + 4-Aminobutanal (rxn14077, EC 2.6.1.-, 2.6.1.113)
- H2O + N-Acetylmuramoyl-Ala <=> L-Alanine + N-Acetylmuramate (rxn14346)
- Pyruvate + D-3-Amino-isobutanoate <=> L-Alanine + (S)-Methylmalonate semialdehyde (rxn15297, EC 2.6.1.40)
- Pyridoxol => L-Alanine + 2-Oxobutyrate + Glycolaldehyde (rxn15553)
- 4 Pyruvate + 3 Cadaverine => 3 H2O + 4 L-Alanine + H+ + 17-Oxosparteine (rxn15918)
- Pyruvate + L-Tyrosine <=> L-Alanine + p-hydroxyphenylpyruvate (rxn16114, EC 2.6.1.58)
- 2 S-Adenosyl-L-methionine + L-Cysteine + Dethiobiotin => L-Alanine + 2 L-Methionine + BIOT + 2 5'-Deoxyadenosine (rxn17731, EC 2.8.1.6)
- 2 S-Adenosyl-L-methionine [inside] + L-Cysteine [outside] + Dethiobiotin [inside] + Sulfurated-Sulfur-Acceptors [inside] <=> L-Alanine [outside] + 2 L-Methionine [inside] + BIOT [inside] + 2 5'-Deoxyadenosine [inside] + Unsulfurated-Sulfur-Acceptors [inside] (rxn17732, EC 2.8.1.6)
- H2O + met-ala <=> L-Alanine + L-Methionine (rxn18039, EC 3.4.13.18)
- H2O + ala-thr => L-Alanine + L-Threonine (rxn18044, EC 3.4.13.18)
- H2O + Prot-Alanines <=> L-Alanine + Peptides (rxn19083, EC 3.4.17.6)
- H2O + Kynurenine => L-Alanine + H+ + Anthranilate (rxn19993, EC 3.7.1.3)
- Pyruvate + L-Tryptophan <=> L-Alanine + Indolepyruvate (rxn20881, EC 2.6.1.-, 2.6.1.99)
- 3 H2O + 2 H+ + Ergotamine => L-Alanine + L-Phenylalanine + L-Proline + Lysergic acid (rxn21781)
- Pyruvate + Aminopentol <=> L-Alanine + (3S,5R,10S,12R,14R,15S,16S)-3,5,10,14,15-pentahydroxy-12,16-dimethylicosan-2-one (rxn22728)
- H+ + L-Cysteine + Sulfur-Acceptors <=> L-Alanine + Sulfurated-Sulfur-Acceptors (rxn23023, EC 2.8.1.7)
- H2O + IAA-Ala <=> L-Alanine + Indoleacetate (rxn23826, EC 3.5.1.-, 3.5.1.M7)
- Pyruvate + GABA <=> L-Alanine + 4-Oxobutanoate (rxn24212, EC 2.6.1.-, 2.6.1.19)
- Pyruvate + L-Histidine <=> L-Alanine + Imidazole pyruvate (rxn24313, EC 2.6.1.58)
- 2 H+ + L-Cysteine + Molybdoenzyme molybdenum cofactor => H2O + L-Alanine + MoOS(OH)Dtpp-mP (rxn24844, EC 2.8.1.9)
- 4 Pyruvate + 3 Cadaverine => 3 H2O + 4 L-Alanine + H+ + Aphylline (rxn25073)
- H2O + L-2-aminopropionaldehyde + NAD-P-OR-NOP <=> L-Alanine + 2 H+ + NADH-P-OR-NOP (rxn25254)
- L-Cysteine + ThiI-L-cysteine <=> L-Alanine + H+ + ThiI-S-sulfanylcysteine (rxn25837, EC 2.8.1.7)
- H2O + 3-Sulfinoalanine <=> L-Alanine + Sulfite (rxn26029, EC 4.4.1.-)
- L-Cysteine + L-Cysteine-Desulfurases <=> L-Alanine + H+ + Persulfurated-L-cysteine-desulfurases (rxn26037, EC 2.8.1.7)
- NAD + Glycine + L-Cysteine => 3 H2O + L-Alanine + Nicotinamide + 2-carboxylate-4-methyl-5-beta-(ethyl adenosine 5-diphosphate) thiazole (rxn27029)
- Selenocysteine + Donor-H2 <=> L-Alanine + H+ + Selenide + Acceptor (rxn27103, EC 4.4.1.16)
- L-Cysteine + Carboxyadenylated-MPT-synthases <=> AMP + L-Alanine + Thiocarboxylated-MPT-synthases (rxn28193, EC 2.8.1.7)
- Pyruvate + H2 + 5-aminooctanal => L-Alanine + 2 H+ + 5-ketooctanal (rxn28410)
- H2O + UDP-N-acetylmuramoyl-L-Ala-D-gamma-Glu-6-carboxy-L-Lys-D-Ala <=> L-Alanine + UDP-N-acetylmuramoyl-L-alanyl-D-gamma-glutamyl-meso-2-6-diaminopimelate (rxn28612)
- L-Cysteine + THIS-COAMP-MONOMER <=> AMP + L-Alanine + THIS-COSH-MONOMER (rxn29008)
- H2O + L-ala-L-asp <=> L-Alanine + L-Aspartate (rxn30237)
- H2O + L-ala-gly <=> Glycine + L-Alanine (rxn30238)
- H2O + L-ala-L-his <=> L-Alanine + L-Histidine (rxn30239)
- H2O + L-ala-L-leu <=> L-Alanine + L-Leucine (rxn30240)
- H2O + L-ala-L-gln <=> L-Alanine + L-Glutamine (rxn30241)
- H2O + L-ala-L-thr <=> L-Alanine + L-Threonine (rxn30242)
- H2O + L-met-L-ala <=> L-Alanine + L-Methionine (rxn30247)
- L-Cysteine + Molybdoenzyme molybdenum cofactor <=> L-Alanine + MoOS(OH)Dtpp-mP (rxn30958)
- ATP + H+ + L-Cysteine + Uridine <=> PPi + AMP + L-Alanine + 2-thiouridine (rxn30978)
- L-Cysteine + C15811 <=> L-Alanine + C15812 (rxn31336, EC 2.8.1.7)
- Pyridoxine phosphate + Selenocysteine <=> Pyridoxal phosphate + L-Alanine + H+ + Selenide (rxn35484)
- H2O + NADP + L-2-aminopropionaldehyde => NADPH + L-Alanine + 2 H+ (rxn37382)
- H2O + NAD + L-2-aminopropionaldehyde => NADH + L-Alanine + 2 H+ (rxn37383)
- Pyruvate + L-Methionine <=> L-Alanine + 4-methylthio 2-oxobutyrate (rxn37695, EC 2.6.1.88)
- L-Cysteine + Sulfur-Carrier-Proteins-ThiI <=> L-Alanine + Sulfurylated-ThiI (rxn38508, EC 2.8.1.7)
- Pyruvate + Ornithine <=> L-Alanine + L-Glutamate5-semialdehyde (rxn38907, EC 2.6.1.13)
- H2O + Peptide-with-N-terminal-Alanine <=> L-Alanine + N-Terminal amino acid (rxn40607, EC 3.4.11.14, 3.4.11.2)
- L-Alanine [inside] + H+ [outside] <=> L-Alanine [outside] + H+ [inside] (rxn41551)
- Pyruvate + (2E,5S,6E,8E,10E)-1-aminododeca-2,6,8,10-tetraen-5-ol <=> L-Alanine + (2E,5S,6E,8E,10E)-5-hydroxydodeca-2,6,8,10-tetraenal (rxn41585, EC 2.6.1.ae)
- H2O + N-acetyl-alpha-D-muramoyl-L-alanine(1-) <=> L-Alanine + N-Acetylmuramate (rxn41790, EC 3.5.1.28)
- L-Cysteine + L-Cysteine-Desulfurases <=> L-Alanine + C15812 (rxn42413)
- Pyruvate + Hypotaurine <=> L-Alanine + 2-sulfinoacetaldehyde (rxn42436, EC 2.6.1.77)
- Pyruvate + Octylamine <=> L-Alanine + 1-Octanal (rxn43439)
- 2 H2O + L-alanyl-(2S,3E)-amino-4-methoxy-but-3-enoyl-L-alanine <=> 2 L-Alanine + (2S,3E)-2-amino-4-methoxy-but-3-enoate (rxn43525)
- H2O + Peptide-with-C-terminal-L-alanine <=> L-Alanine + Peptides-holder (rxn44784, EC 3.4.17.6)
- H+ + L-Cysteine + Unsulfurated-Sulfur-Acceptors <=> L-Alanine + Sulfurated-Sulfur-Acceptors (rxn45384, EC 2.8.1.7)
- H2O + 3-hydroxy-4-methyl-L-kynurenine => L-Alanine + H+ + 3-Hydroxy-4-methylanthranilate (rxn45582, EC 3.7.1.M2)
- L-Cysteine + Sulfur-Carrier-Proteins-ThiI <=> L-Alanine + C15812 (rxn45692)
- H2O + 3-hydroxy-4-methyl-D-kynurenine => L-Alanine + H+ + 3-Hydroxy-4-methylanthranilate (rxn45725)
- Pyruvate + L-Tryptophan => L-Alanine (rxn46162, EC 2.6.1.99)
- L-Cysteine + CD-S-SP-Complex <=> L-Alanine (rxn46250)
- Pyruvate + L-Homophenylalanine <=> L-Alanine + 2-Oxo-4-phenylbutyric acid (rxn47411)
- 2 L-Alanine [outside] + 2 H+ [outside] <=> 2 L-Alanine [inside] + 2 H+ [inside] (rxn47859)
- L-Cysteine + Molybdoenzyme molybdenum cofactor + Donor-H2 <=> H2O + L-Alanine + Acceptor + MoOS(OH)Dtpp-mP (rxn48568, EC 2.8.1.9)
- H+ + Selenocysteine + Donor-H2 <=> L-Alanine + Selenide + Sulfur-Acceptors (rxn48697)
- Pyruvate + H+ + 2,2-dialkylglycine <=> CO2 + L-Alanine + Ketone (rxn49030)
- L-Cysteine + [sulfur-carrier protein]-L-cysteine <=> L-Alanine + [sulfur-carrier protein]-S-sulfanyl-L-cysteine (rxn49141)
- H2O + L-alanyl-tRNA(Thr) <=> L-Alanine + H+ + tRNA(Thr) (rxn49164)
- H2O + N-acetyl-D-muramoyl-L-alanine <=> L-Alanine + N-Acetylmuramate (rxn49992)
- L-Alanine [outside] + L-Aspartate [inside] <=> L-Alanine [inside] + L-Aspartate [outside] (rxn50143)
- H2O + L-alaninamide => NH3 + L-Alanine (rxn50633)
- 2 H+ + L-Cysteine + Molybdoenzyme molybdenum cofactor + Donor-H2 <=> H2O + L-Alanine + MoOS(OH)Dtpp-mP + Sulfur-Acceptors (rxn51575)
- L-Cysteine + [sulfur carrier]-H <=> L-Alanine + [sulfur carrier]-SH (rxn51819)
- Pyruvate + D-beta-Phenylalanine <=> L-Alanine + Benzoyl acetate (rxn52445)
- (S)-(+)-2-Amino-3-hydroxy-2-methylpropionic acid <=> L-Alanine + Formaldehyde (rxn55619)
- Pyruvate + Benzylamine <=> L-Alanine + Benzaldehyde (rxn55645)
- Pyruvate + (1S)-1-phenylethanamine <=> L-Alanine + Acetophenone (rxn55647)
- Pyruvate + Phenethylamine <=> L-Alanine + alpha-Tolualdehyde (rxn55648)
- Pyruvate + 3-phenylpropylamine <=> L-Alanine + 3-phenylpropanal (rxn55652)
- Pyruvate + 1-phenylpropylamine <=> L-Alanine + 1-phenylpropan-1-one (rxn55653)
- Pyruvate + 3-aminobutanoic acid <=> L-Alanine + Acetoacetate (rxn55654)
- Pyruvate + 3-Hydroxykynurenine => H2O + L-Alanine + Xanthurenate (rxn55975)
- Pyruvate + 3-Hydroxykynurenine <=> L-Alanine + 4-(2-Amino-3-hydroxyphenyl)-2,4-dioxobutanoate (rxn55976)
- Pyruvate + L-Kynurenine => H2O + L-Alanine + Kynurenate (rxn55977)
- Pyruvate + L-Kynurenine <=> L-Alanine + 4-(2-Aminophenyl)-2,4-dioxobutanoate (rxn55978)
- H2O + L-alanyl-L-cysteine <=> L-Alanine + L-Cysteine (rxn56302)
- Pyruvate + L-Asparagine <=> L-Alanine + 2-Oxosuccinamate (rxn56517)
- L-Cysteine + Donor-H2 + a [cytidylyl molybdenum cofactor chaperone]-cytidylyl molybdenum cofactor <=> H2O + L-Alanine + Acceptor + a [cytidylyl molybdenum cofactor chaperone]-cytidylyl molybdenum cofactor (sulfo-dioxo) (rxn57470)
- L-Cysteine + Adenylated-ThiS-Proteins + Donor-H2 <=> AMP + L-Alanine + 2 H+ + Acceptor + a thiocarboxylated-[ThiS sulfur-carrier protein] (rxn58329)
- Pyruvate + H+ + 2-Aminoisobutyric acid => CO2 + L-Alanine + Acetone (rxn60210)
- 3-Sulfinoalanine + L-Cysteine-Desulfurases <=> L-Alanine + SoxY-Systeine-Sulfinate (rxn60304)
- L-Cysteine + Donor-H2 + MoCo (trioxyo) <=> H2O + L-Alanine + Acceptor + molybdenum cofactor (xanthine dehydrogenase) (rxn60587)
- H2O + an L-alanyl-[tRNAPro] <=> L-Alanine + PRO-tRNAs (rxn60623)
Consumed in:
- 2-Oxoglutarate + L-Alanine <=> Pyruvate + L-Glutamate (rxn00191, EC 2.6.1.2)
- L-Alanine + Glyoxalate <=> Pyruvate + Glycine (rxn00272, EC 2.6.1.44)
- H2O + NAD + L-Alanine <=> NADH + NH3 + Pyruvate + H+ (rxn00278, EC 1.4.1.1)
- Acetyl-CoA + L-Alanine <=> CoA + 2-Amino-4-oxopentanoate (rxn00281, EC 2.3.1.-)
- Oxaloacetate + L-Alanine <=> Pyruvate + L-Aspartate (rxn00282, EC 2.6.1.12)
- L-Alanine <=> D-Alanine (rxn00283, EC 5.1.1.1)
- L-Alanine + 3-Oxopropanoate <=> Pyruvate + beta-Alanine (rxn00656, EC 2.6.1.18)
- ATP + L-Alanine + UDP-MurNAc <=> ADP + Phosphate + H+ + UDP-N-acetylmuramoyl-L-alanine (rxn02286, EC 6.3.2.8)
- L-Alanine + H+ + Pimeloyl-CoA <=> CoA + CO2 + 8-Amino-7-oxononanoate (rxn02297, EC 2.3.1.47)
- L-Alanine + 3-Oxo-2-methylpropanoate <=> Pyruvate + L-3-Amino-isobutyrate (rxn02925, EC 2.6.1.18)
- 0.4928 L-Glutamate + 0.7723 Glycine + 0.5051 L-Alanine + 0.6114 L-Lysine + 0.2801 L-Aspartate + 0.3653 L-Arginine + 0.4928 L-Glutamine + 0.4091 L-Serine + 0.2145 L-Methionine + 0.1028 L-Tryptophan + 0.3329 L-Phenylalanine + 0.2097 L-Tyrosine + 0.1073 L-Cysteine + 0.6555 L-Leucine + 0.1546 L-Histidine + 0.3041 L-Proline + 0.2801 L-Asparagine + 0.5807 L-Valine + 0.3526 L-Threonine + 0.5107 L-Isoleucine <=> Protein (rxn05296)
- L-Alanine + 2-Oxo acid <=> Pyruvate + L-Amino acid (rxn05951, EC 2.6.1.12)
- ATP + L-Alanine + tRNA(Ala) <=> PPi + AMP + H+ + L-Alanyl-tRNA (rxn06300, EC 6.1.1.7)
- Pyridoxal phosphate + L-Alanine <=> Pyruvate + Pyridoxamine phosphate (rxn08103)
- L-Alanine + GSH <=> Cys-Gly + 5-L-Glutamyl-L-alanine (rxn09521)
- ATP + L-Alanine + L-Valine <=> ADP + Phosphate + H+ + Ala-Val (rxn09899)
- ATP + L-Alanine + L-Leucine <=> ADP + Phosphate + H+ + Ala-Leu (rxn09903)
- ATP + L-Alanine + L-Isoleucine <=> ADP + Phosphate + H+ + Ala-Ile (rxn09905)
- ATP + Glycine + L-Alanine <=> ADP + Phosphate + H+ + L-alanylglycine (rxn09908)
- ATP + L-Alanine + L-Methionine <=> ADP + Phosphate + H+ + Ala-Met (rxn09909)
- ATP + L-Alanine + L-Phenylalanine <=> ADP + Phosphate + H+ + Ala-Phe (rxn09914)
- ATP + L-Alanine + L-Tyrosine <=> ADP + Phosphate + H+ + Ala-Tyr (rxn09920)
- ATP + L-Alanine + L-Tryptophan <=> ADP + Phosphate + H+ + Ala-Trp (rxn09923)
- ATP + L-Alanine + L-Glutamine <=> ADP + Phosphate + H+ + Ala-Gln (rxn09926)
- ATP + L-Alanine + L-Asparagine <=> ADP + Phosphate + H+ + Ala-Asn (rxn09929)
- ATP + L-Alanine + L-Histidine <=> ADP + Phosphate + Ala-His (rxn09931)
- ATP + 2 L-Alanine <=> ADP + Phosphate + H+ + Ala-Ala (rxn09934)
- ATP + L-Alanine + L-Serine <=> ADP + Phosphate + H+ + Ser-Ala (rxn09935)
- ATP + L-Alanine + L-Serine <=> ADP + Phosphate + H+ + Ala-Ser (rxn09936)
- ATP + L-Alanine + UDP-N-glycolylmuramate <=> ADP + Phosphate + H+ + UDP-N-glycolylmuramoyl-L-alanine (rxn10780)
- L-Alanine + 0.02 CDPdiacylglycerol (Saureus) <=> CMP + H+ + 0.02 Phosphatidylalanine_SA2 (rxn10870)
- ATP + L-Alanine + tRNA(Ala) <=> PPi + AMP + L-alanyl-tRNA(ala) (rxn11112)
- ATP + L-Alanine + UDP-MurNAc => H2O + ADP + Phosphate + UDP-N-acetylmuramoyl-L-alanine (rxn11251)
- 430.6 ATP + 3.6 L-Glutamate + 9.2 Glycine + 8.6 L-Alanine + 7.2 L-Lysine + 3.1 L-Aspartate + 4.1 L-Arginine + 6.4 L-Glutamine + 5.1 L-Serine + 2.5 L-Methionine + 1.7 L-Tryptophan + 3.8 L-Phenylalanine + 2.7 L-Tyrosine + 3.4 L-Cysteine + 8.7 L-Leucine + 1.5 L-Histidine + 3.5 L-Proline + 5.9 L-Asparagine + 7.2 L-Valine + 5.6 L-Threonine + 6.1 L-Isoleucine <=> 430.6 ADP + 430.6 Phosphate + 100 PROT (rxn11295)
- L-Alanine + GSH <=> Cys-Gly + R-S-Alanylglycine (rxn12899)
- L-Alanine + Carbamoylphosphate + Pseudomonas aeruginosa LPS core precursor 7+KDO2-lipidA <=> H2O + Phosphate + Pseudomonas aeruginosa LPS core+KDO2-lipidA (rxn13871)
- H2O + 3 ATP + 2 L-Alanine + N-Adpt <=> 3 PPi + 3 AMP + 3 H+ + N-Acetyldemethylphosphinothricin tripeptide (rxn13979)
- L-Alanine + 2-Oxo-carboxylates <=> Pyruvate + L-Amino-Acids (rxn19081, EC 2.6.1.12)
- ATP + L-Alanine + ALA-tRNAs <=> PPi + AMP + H+ + Charged-ALA-tRNAs (rxn19082, EC 6.1.1.7)
- 2 L-Alanine + N-Adpt <=> 2 H2O + N-acetyl-demethyl-PTT (rxn21149)
- L-Alanine + Glycerone-phosphate <=> Pyruvate + serinol phosphate (rxn21621, EC 2.6.1.-, 2.6.1.M7)
- L-Alanine + H+ + Pimelyl-[acyl-carrier protein] <=> CO2 + 8-Amino-7-oxononanoate + ACP (rxn21864, EC 2.3.1.47)
- ATP + L-Alanine + Indoleacetate <=> PPi + AMP + H+ + IAA-Ala (rxn23820, EC 6.3.-.-)
- L-Alanine + 2-amino-4-carboxypyrimidine => H2O + CO2 + Lathyrine (rxn24011)
- L-Alanine + 2-methylene-alpha-oxocyclopropanepropanoic acid <=> Pyruvate + L-Hypoglycin (rxn25419, EC 2.6.1.-)
- L-Alanine + ALAS-MONOMER <=> CPLX0-7541 (rxn28674)
- 0.378 L-Glutamate + 0.74 Glycine + 0.624 L-Alanine + 0.38 L-Lysine + 0.417 L-Aspartate + 0.319 L-Arginine + 0.529 L-Serine + 0.372 L-Methionine + 0.272 L-Tryptophan + 0.336 L-Phenylalanine + 0.307 L-Tyrosine + 0.423 L-Leucine + 0.358 L-Histidine + 0.483 L-Proline + 0.474 L-Valine + 0.467 L-Threonine + 0.423 L-Isoleucine + 0.231 L-Cystine <=> Amino acid (rxn31586)
- 1.527 L-Glutamate + 0.044 Glycine + 1.153 L-Alanine + 5.7e-05 L-Lysine + 0.414 L-Aspartate + 0.096 L-Arginine + 0.612 L-Serine + 0.123 L-Methionine + 0.004 L-Tryptophan + 0.313 L-Phenylalanine + 0.244 L-Tyrosine + 1.509 L-Leucine + 0.091 L-Histidine + 0.762 L-Proline + 0.249 L-Valine + 0.175 L-Threonine + 0.464 L-Isoleucine + 0.031 L-Cystine <=> Protein (rxn31601)
- L-Alanine <=> L-Alanine_biomass (rxn34275)
- L-Alanine + 2-Oxo-5-methylthiopentanoic acid <=> Pyruvate + Homomethionine (rxn37768, EC 2.6.1.-)
- H2O + O2 + L-Alanine => NH3 + Pyruvate + H2O2 (rxn38886, EC 1.4.3.2)
- L-Alanine + (S)-Methylmalonate semialdehyde <=> Pyruvate + L-3-Amino-isobutyrate (rxn39449)
- ATP + L-Alanine + FQF-indoline-2',3'-diol => H2O + PPi + AMP + H+ + FQA (rxn40841)
- ATP + L-Alanine + ACP <=> PPi + AMP + L-alanyl-SfmA (rxn41003, EC 6.2.1.-)
- ATP + L-Alanine + AcDMPT-L-Alanyl-PhsB <=> PPi + AMP + H+ (rxn42801)
- ATP + L-Alanine + ACP <=> PPi + AMP + L-alanyl-alanyl-carrier-protein (rxn43564, EC 6.2.1.ag)
- L-Alanine + 5-ketooctanal <=> Pyruvate + 5-aminooctanal (rxn44473)
- L-Alanine + isobutanal <=> Pyruvate + Isobutylamine (rxn44533)
- 3 ATP + L-Alanine + L-Tryptophan + Anthranilate => H2O + 3 PPi + 3 AMP + 2 H+ + ardeemin FQ (rxn44718)
- 2 ATP + L-Alanine + L-Serine + QXC-ACP <=> 2 PPi + 2 AMP + 2 H+ + QXC-D-Ser-L-Ala-NRPS (rxn44804)
- ATP + L-Alanine + Jasmonate <=> PPi + AMP + H+ + (+)-7-epi-jasmonoyl-L-alanine (rxn44882)
- L-Alanine => Pyruvate + L-Histidine (rxn45106, EC 2.6.1.58)
- L-Alanine + L-Phenylalanine + H+ + L-Proline + Lysergic acid + Acceptor <=> 3 H2O + Ergotamine + Donor-H2 (rxn45262)
- 3 ATP + L-Alanine + L-Tryptophan + Anthranilate => H2O + 3 PPi + 3 AMP + 2 H+ + FQF (rxn45375)
- L-Alanine => Pyruvate + L-Tyrosine (rxn45449)
- ATP + L-Alanine + ACP <=> PPi + AMP (rxn45461)
- Glycine + L-Alanine + H+ + ACP + Fatty-Acids <=> 3 H2O + Acyl-alanylglycinyl-SfmB (rxn45542)
- ATP + L-Alanine + H+ => PPi + (L-alanyl)adenylate (rxn45740)
- 8 NADPH + O2 + L-Alanine + L-Serine + 12 H+ + Malonyl-CoA + L-Asparagine + Albizziin + Fatty-Acids + Polyketide-ACP-Proteins + Hydroxymalonyl-ACP + Aminomalonyl-PCP <=> 9 H2O + 8 NADP + CoA + 2 CO2 + 2 ACP + proto-zwittermicin A-L-alaninyl-[PKS] (rxn45823)
- ATP + L-Alanine + 3-[(1R,2S,6R)-5-oxo-7-oxabicyclo[4.1.0]hept-2-yl]-L-alanine <=> ADP + Phosphate + H+ + KM 208 (rxn46808, EC 6.3.2.49)
- L-Alanine + 2-furaldehyde phosphate <=> Pyruvate + 2-methylamine-furan phosphate (rxn47122, EC 2.6.1.108)
- L-Alanine => Pyruvate + L-Phenylalanine (rxn48224)
- ATP + L-Alanine + ALA-tRNAs <=> PPi + AMP (rxn48506, EC 6.1.1.7)
- L-Alanine + a 2-oxocarboxylate <=> Pyruvate + L-Amino acid (rxn49319)
- L-Alanine + H+ + Palmitoyl-CoA <=> CoA + CO2 + 1-deoxy-3-dehydrosphinganine (rxn50282)
- L-Alanine + H+ + 6-carboxyhexanoyl-[ACP] <=> CO2 + 8-Amino-7-oxononanoate + ACP (rxn51522)
- ATP + L-Alanine + holo-[peptidyl-carrier protein] <=> PPi + AMP + L-alanyl-[peptidyl-carrier protein] (rxn55129)
- L-Alanine + Vanillin <=> Pyruvate + Vanillylamine (rxn55540)
- ATP + L-Alanine + Jasmonic-Acids <=> PPi + AMP + H+ + a jasmonoyl-L-alanine (rxn57200)
- L-Alanine + D-Glucose <=> H2O + N-(1-deoxy-D-fructos-1-yl)-L-alanine (rxn57333)
- ATP + L-Alanine + a holo [ClbB polyketide synthase] <=> PPi + AMP (rxn58298)
- ATP + L-Alanine + a holo-PCPII domain within [AprJ NRPS] <=> PPi + AMP + L-alanyl-[PCPII domain within AprJ NRPS] (rxn58301)
- ATP + L-Alanine + a [SulM alanyl-carrier protein domain] <=> PPi + AMP + an L-alanyl-[SulM alanyl-carrier protein domain] (rxn58315)
- ATP + L-Glutamate + L-Alanine <=> ADP + Phosphate + H+ + gamma-L-Glutamyl-D-alanine (rxn58932)
- L-Alanine + hydrogen acetylphosphonate => Pyruvate + [(S)-1-aminoethyl]phosphonate (rxn59829)
- L-Alanine + H+ + 2-amino-4-carboxypyrimidine + Acceptor <=> CO2 + Lathyrine + Donor-H2 (rxn59974)
- ATP + L-Alanine + 6-diazo-5-oxo-L-norleucyl-6-diazo-5-oxo-L-norleucine <=> PPi + AMP + H+ + alazopeptin (rxn60195)